# Fe-coproporphyrin III + Hydrogen peroxide <=> Harderoheme III + CO2 + 2 H2O
KEGG reaction R12454

Equation
Fe-coproporphyrin III + Hydrogen peroxide <=> Harderoheme III + CO2 + 2 H2O

Compounds
* H2O (C00001, H2O)
* CO2 (C00011, CO2)
* Hydrogen peroxide (C00027, H2O2)
* Fe-coproporphyrin III (C21284, C36H36FeN4O8)
* Harderoheme III (C22173, C35H34FeN4O6)

Substrate-product pairs
* Fe-coproporphyrin III / Harderoheme III (RC03545)

Enzymes
* hydrogen peroxide-dependent heme synthase (EC 1.3.98.5)

Comment
* the first step of two-step reaction (see R11522, R12454+R12455)
